MNXR146941: L-aspartate:2-oxo acid aminotransferase

Reaction: L-aspartate + 2-Oxo acid = oxaloacetate + alpha-Amino acid
Not balanced or not checked.
EC numbers: 2.6.1.-

The same reaction in each source database:
- ModelSEED rxn14151 (L-aspartate:2-oxo acid aminotransferase; R00493): L-Aspartate + 2-Oxo acid = Oxaloacetate + alpha-Amino acid
